Riddelline
KEGG compound C10375
Also called: 18-Hydroxyseneciphylline

Properties
  Formula: C18H23NO6
  Exact mass: 349.1525
  Mol weight: 349.38

Classification
  Phytochemical compounds > Alkaloids > Alkaloids derived from ornithine > Pyrrolizidine alkaloids

Cross-references
  CAS: 23246-96-0
  PubChem: 12561
  ChEBI: 63924
  KNApSAcK: C00002110
  NIKKAJI: J54.300D
